MNXR173504: R06738

Reaction: (+)-Nornicotine (MNXM169450) = (S)-nicotine (MNXM727560)
Not balanced or not checked.

The same reaction in each source database:
- ModelSEED rxn15637 (R06738): Nicotine = (+)-Nornicotine
